Apoptotic cell death pathways and (b) inhibition of the apoptosis signalling pathway
Disruption of Bcl-2 and Bcl-xL by viral proteins as a possible cause of cancer. Kenneth Alibek, et al. Infect Agent Cancer. 2014;9:44. PMC4333878, F1

(a) Apoptotic cell death pathways and (b) inhibition of the apoptosis signalling pathway.

Candidate Homo sapiens genes, from OCR of the figure and alias matching: FAS, BID, BAX, FOXO1, STAT3, STAT1
Candidate Mus musculus genes, from OCR of the figure and alias matching: Fas, ras, Bid, Scr, Bax, Foxo1, Stat3, Stat1
